Organism: Sus scrofa (Pig)

Member: Dihydropyrimidine dehydrogenase [NADP(+)], gene DPYD, UniProt Q28943, EC 1.3.1.2
  uracil + NADPH + H(+) => 5,6-dihydrouracil + NADP(+) [RHEA:18093] PMID:20831907, PMID:33755421, PMID:34032117, PMID:36681231, PMID:8083224, PMID:9860876
  thymine + NADPH + H(+) => 5,6-dihydrothymine + NADP(+) [RHEA:58284] PMID:34032117, PMID:36681231, PMID:8083224
  Cofactors: FAD, FMN, [4Fe-4S] cluster
  Regulation: Inactivated by 5-iodouracil and 5-ethynyluracil.
  Location: Cytoplasm, cytosol
  Evidence for the pathway: curator inference (PMID:8083224)

Pathway: beta-alanine biosynthesis (amino-acid biosynthesis) in Sus scrofa (Pig).
